Hippo signalling pathway in ferroptosis
Ferroptosis mechanisms and regulations in cardiovascular diseases in the past, present, and future. Wenxi Fang, et al. Cell Biol Toxicol. 2024 Mar 21;40(1). PMC10955039, F6

The role of hippo signalling pathway in ferroptosis. ACSL4: acyl-coA synthetase long-chain family member 4, SLC7A11: solute carrier family 7 membrane 11, TFR1: Transferrin Receptor 1, ANGPTL4: angiopoietin-like 4, NOX2: NADPH oxidases 2, NOX4: NADPH oxidase 4, EMP1: epithelial membrane protein 1, GSH: glutathione, GPX4: Glutathione peroxidase 4, YAP: Yes associated protein, TAZ: Recombinant Tafazzin

Possible Homo sapiens genes, matched automatically to the figure's text: SLC7A11, GPX4, ANGPTL4, EMP1, ACSL4, NOX4
